A compound

[Properties]
Formula: C30H37N5O5
Exact mass: 547.2795
Mol weight: 547.64

The compound described above: Ergosine
KEGG compound C09167

[Cross-references]
CAS: 561-94-4
PubChem: 11359
ChEBI: 4823
KNApSAcK: C00001723
J-GLOBAL: J33.904K
